NTN1
Organism: Homo sapiens
Protein name: Netrin-1

Receptors in cell-cell communication lists:
- UNC5C (Netrin receptor UNC5C): listed by Baccin 2019 (via LIANA), CellChatDB v2, CellPhoneDB v5, CellTalkDB, Cellinker (via LIANA), ConnectomeDB2025, EMBRACE (via LIANA), HPMR (via LIANA), ICELLNET v2, LIANA consensus, LRdb, NicheNet v1, NicheNet v2, OmniPath ligrecextra, Ramilowski 2015, Raredon 2019, connectomeDB2020, iTALK; Netrin signalling; cell-cell contact; Signaling by Netrin; ligand-receptor; secreted ligand; literature supported; stimulation; Laminins; PMID 22685302, 12810718, 10399920
- DCC (Netrin receptor DCC): listed by Baccin 2019 (via LIANA), CellChatDB v2, CellPhoneDB v5, CellTalkDB, Cellinker (via LIANA), ConnectomeDB2025, EMBRACE (via LIANA), HPMR (via LIANA), ICELLNET v2, LIANA consensus, LRdb, NicheNet v1, NicheNet v2, OmniPath ligrecextra, Ramilowski 2015, connectomeDB2020, iTALK; Netrin signalling; cell-cell contact; Signaling by Netrin; ligand-receptor; secreted ligand; literature supported; stimulation; PMID 22685302, 12810718, 8861902, 10399920, 9950216, 22782894, 29503192, 25123307, 26190107, 11239160, 19721007, 20434207, 25881791
- UNC5A (Netrin receptor UNC5A): listed by Baccin 2019 (via LIANA), CellChatDB v2, CellPhoneDB v5, CellTalkDB, Cellinker (via LIANA), ConnectomeDB2025, EMBRACE (via LIANA), LIANA consensus, LRdb, NicheNet v1, NicheNet v2, OmniPath ligrecextra, Ramilowski 2015, connectomeDB2020, iTALK; Netrin signalling; cell-cell contact; Signaling by Netrin; ligand-receptor; secreted ligand; literature supported; predicted; PMID 22685302, 9126742, 28710382
- UNC5B (Netrin receptor UNC5B): listed by Baccin 2019 (via LIANA), CellChatDB v2, CellPhoneDB v5, CellTalkDB, Cellinker (via LIANA), ConnectomeDB2025, EMBRACE (via LIANA), LIANA consensus, LRdb, NicheNet v2, OmniPath ligrecextra, Ramilowski 2015, connectomeDB2020, iTALK; Netrin signalling; cell-cell contact; Signaling by Netrin; ligand-receptor; secreted ligand; literature supported; stimulation; PMID 22685302, 9126742, 26840727, 23599441
- NEO1 (Neogenin): listed by Baccin 2019 (via LIANA), CellTalkDB, Cellinker (via LIANA), ConnectomeDB2025, EMBRACE (via LIANA), LIANA consensus, LRdb, NicheNet v1, NicheNet v2, OmniPath ligrecextra, Ramilowski 2015, connectomeDB2020, iTALK; secreted ligand; inferred from the human pair; literature supported; predicted; stimulation; PMID 8861902, 12636918, 28245592
- ADORA2B (Adenosine receptor A2b): listed by Baccin 2019 (via LIANA), CellTalkDB, ConnectomeDB2025, EMBRACE (via LIANA), LIANA consensus, LRdb, NicheNet v2, OmniPath ligrecextra, Ramilowski 2015, connectomeDB2020, iTALK; secreted ligand; literature supported; PMID 11048721
- UNC5D (Netrin receptor UNC5D): listed by Baccin 2019 (via LIANA), CellTalkDB, ConnectomeDB2025, EMBRACE (via LIANA), LIANA consensus, LRdb, NicheNet v2, OmniPath ligrecextra, Ramilowski 2015, connectomeDB2020, iTALK; secreted ligand; inferred from the human pair; literature supported; PMID 9126742, 21673655
- DSCAM (Cell adhesion molecule DSCAM): listed by CellChatDB v2, CellPhoneDB v5, Cellinker (via LIANA), ConnectomeDB2025, LIANA consensus; Netrin signalling; cell-cell contact; Signaling by Netrin; ligand-receptor; PMID 18585357, 22685302, 19196994
- MCAM (Cell surface glycoprotein MUC18): listed by ConnectomeDB2025, LIANA consensus, connectomeDB2020; secreted ligand; PMID 25656845
- ACVR1B (Activin receptor type-1B): listed by NicheNet v1; predicted
- ACVR1C (Activin receptor type-1C): listed by NicheNet v1; predicted
- APP (Amyloid-beta precursor protein): listed by ConnectomeDB2025; inferred from the human pair; PMID 19148186, 22782894
- C9J2B6: listed by OmniPath ligrecextra
- H0Y8R2: listed by OmniPath ligrecextra
- ITGA6 (Integrin alpha-6): listed by NicheNet v1; predicted
- ITGB4 (Integrin beta-4): listed by NicheNet v1; predicted
- NOTCH1 (Neurogenic locus notch homolog protein 1): listed by NicheNet v1; predicted
- NOTCH2 (Neurogenic locus notch homolog protein 2): listed by NicheNet v1; predicted
- NOTCH3 (Neurogenic locus notch homolog protein 3): listed by NicheNet v1; predicted
- PTCH1 (Protein patched homolog 1): listed by NicheNet v1; predicted
- PTCH2 (Protein patched homolog 2): listed by NicheNet v1; predicted
- ROBO2 (Roundabout homolog 2): listed by NicheNet v1; predicted
- TGFBR1 (TGF-beta receptor type-1): listed by NicheNet v1; predicted